Reaction: (2E,9Z)-hexadecadienoyl-CoA (MNXM146680) + H2O (WATER) = (3S)-hydroxy-(9Z-hexadecenoyl)-CoA (MNXM164008)
Mass and charge balanced.
Compounds:
- (2E,9Z)-hexadecadienoyl-CoA (MNXM146680; chebi:77549), C37H58N7O17P3S, charge -4, SMILES CCCCCC/C=C\CCCCC/C=C/C(=O)SCCNC(=O)CCNC(=O)[C@H](O)C(C)(C)COP(=O)([O-])OP(=O)([O-])OC[C@H]1O[C@@H](N2C=NC3=C2N=CN=C3N)[C@H](O)[C@@H]1OP(=O)([O-])[O-]
- H2O (WATER; mnx:WATER), H2O, charge 0, SMILES [H]O[H]
- (3S)-hydroxy-(9Z-hexadecenoyl)-CoA (MNXM164008; chebi:232641), C37H60N7O18P3S, charge -4, SMILES CCCCCC/C=C\CCCCC[C@H](O)CC(=O)SCCNC(=O)CCNC(=O)[C@H](O)C(C)(C)COP(=O)([O-])OP(=O)([O-])OC[C@H]1O[C@@H](N2C=NC3=C2N=CN=C3N)[C@H](O)[C@@H]1OP(=O)([O-])[O-]

The same reaction in each source database:
- MetaCyc: (S)-3-hydroxy-(9Z)-hexadecenoyl-CoA <=> (2E,9Z)-hexadec-2,9-enoyl-CoA + H2O
- ModelSEED: H2O + (2E,9Z)-hexadecenoyl-CoA = (S)-3-hydroxy-(9Z)-hexadecenoyl-CoA
- VMH: Water + trans,cis-hexadeca-2,9-dienoyl-CoA => (S)-3-hydroxypalmitoleoyl-CoA

Names: enoyl-CoA hydratase
EC numbers: 4.2.1.17 (enoyl-CoA hydratase)
Source identifiers: MetaCyc RXN-17789, ModelSEED rxn45642, VMH RE2919M, VMH RE2919X
MetaNetX MNXR121164
